# Xaa-Arg dipeptidase
KEGG ortholog K26141
Symbol: PM20D2
EC: 3.4.13.4

## Functional classification
- KEGG Orthology (KO) > Brite Hierarchies > Protein families: metabolism > Peptidases and inhibitors
- Enzymes > 3. Hydrolases > 3.4  Acting on peptide bonds (peptidases) > 3.4.13  Dipeptidases > 3.4.13.4  Xaa-Arg dipeptidase
- Peptidases and inhibitors > Metallo peptidases > Family M20

## Genes in model organisms
- Homo sapiens (human): PM20D2
- Mus musculus (house mouse): Pm20d2
- Rattus norvegicus (rat): Pm20d2

## Cross-references
- COG: COG1473

## References
- Veiga-da-Cunha M et al. Metabolite proofreading in carnosine and homocarnosine synthesis: molecular identification of PM20D2 as beta-alanyl-lysine dipeptidase. J Biol Chem 289:19726-36 (2014) PMID:24891507
